Equation: kojibiose + phosphate = beta-D-glucose 1-phosphate + D-glucose
Left side:
- kojibiose [α-D-Glcp-(1→2)-D-Glcp]: CHEBI:142460; formula C12H22O11, charge 0; SMILES OC[C@H]1O[C@H](O[C@H]2C(O)O[C@H](CO)[C@@H](O)[C@@H]2O)[C@H](O)[C@@H](O)[C@@H]1O
- phosphate [hydrogenphosphate]: CHEBI:43474; formula HO4P, charge -2; SMILES O=P([O-])([O-])O
Right side:
- beta-D-glucose 1-phosphate [β-D-glucose 1-phosphate(2−)]: CHEBI:57684; formula C6H11O9P, charge -2; SMILES O=P([O-])([O-])O[C@@H]1O[C@H](CO)[C@@H](O)[C@H](O)[C@H]1O
- D-glucose [D-glucopyranose]: CHEBI:4167; formula C6H12O6, charge 0; SMILES OC[C@H]1OC(O)[C@H](O)[C@@H](O)[C@@H]1O
Reaction SMILES (left to right): OC[C@H]1O[C@H](O[C@H]2C(O)O[C@H](CO)[C@@H](O)[C@@H]2O)[C@H](O)[C@@H](O)[C@@H]1O.O=P([O-])([O-])O>>O=P([O-])([O-])O[C@@H]1O[C@H](CO)[C@@H](O)[C@H](O)[C@H]1O.OC[C@H]1OC(O)[C@H](O)[C@@H](O)[C@@H]1O
Status: approved, chemically balanced.

Enzymes curated in Swiss-Prot (4 proteins, 4 organisms):
- Escherichia coli (strain K12): ycjT (P77154; experimental; PMID:29684280)
- Halothermothrix orenii (strain H 168 / OCM 544 / DSM 9562): Hore_00420 (B8D049; experimental; PMID:34684901)
- Thermoanaerobacter brockii (Thermoanaerobium brockii): kojP (Q8L163; experimental; PMID:16233673)
- Caldanaerobacter subterraneus subsp. tengcongensis (strain DSM 15242 / JCM 11007 / NBRC 100824 / MB4) (Thermoanaerobacter tengcongensis): kojP (Q8RBL8; by similarity)

Literature: PMID:16233080

Enzyme classification: EC 2.4.1.230, kojibiose phosphorylase
Gene Ontology function: GO:0033831 kojibiose phosphorylase activity
Cross-references: MetaCyc 2.4.1.230-RXN; KEGG R07264
Rhea entry RHEA:11176.
